Cofactors VitB6Metabolism in an unnamed organism
Subsystem of plata_orig_xml (BioModels MODEL2408040005), a genome-scale metabolic model of an unnamed organism. It holds 10 reactions and 6 genes.

- Glyceraldehyde 3 phosphate + L_Glutamine + D Ribulose 5 phosphate <-> L_Glutamate + Pyridoxal 5 phosphate in the cytoplasm. rxn05144, encoded by PF11_0169.
- H2O + Pyridoxal 5 phosphate -> Phosphate + Pyridoxal in the cytoplasm. Pyridoxal 5-phosphate phosphatase (EC 3.1.3.41), encoded by PF07_0059.
- ATP + Pyridoxal -> ADP + H + Pyridoxal 5 phosphate in the cytoplasm. pyridoxal kinase (EC 2.7.1.35), encoded by PFF0775w.
- Pyridoxal -> pyrdat in the cytoplasm. PYRDAT (EC 1.1.1.21), encoded by (MAL13P1_324) or (PF14_0088).
- H2O + O2 + Pyridoxamine 5 phosphate -> Hydrogen_peroxide + Ammonium + Pyridoxal 5 phosphate in the cytoplasm. pyridoxal 5'-phosphate synthase (EC 1.4.3.5), encoded by PF14_0570.
- ATP + Pyridoxamine -> ADP + H + Pyridoxamine 5 phosphate in the cytoplasm. pyridoxal kinase (EC 2.7.1.35), encoded by PFF0775w.
- H2O + Pyridoxamine 5 phosphate -> Phosphate + Pyridoxamine in the cytoplasm. Hypothetical enyme (EC 3.1.3.41), encoded by PF07_0059.
- ATP + Pyridoxine -> ADP + H + Pyridoxine 5 phosphate in the cytoplasm. pyridoxal kinase (EC 2.7.1.35), encoded by PFF0775w.
- H2O + Pyridoxine 5 phosphate -> Phosphate + Pyridoxine in the cytoplasm. Pyridoxine 5-phosphate phosphatase (EC 3.1.3.41), encoded by PF07_0059.
- H2O + O2 + Pyridoxine 5 phosphate -> Hydrogen_peroxide + Pyridoxal 5 phosphate in the cytoplasm. Pyridoxine 5'-phosphate oxidase (EC 1.4.3.5), encoded by PF14_0570.

Genes: PF14_0570, PFF0775w, PF11_0169, PF07_0059, MAL13P1_324, PF14_0088